A KEGG ortholog group

Diseases:
Holoprosencephaly (H00267)

Functional classification:
KEGG Orthology (KO) > Brite Hierarchies > Protein families: genetic information processing > Transcription factors
Transcription factors > Eukaryotic type > Zinc finger > Cys2His2 GLI-like

This ortholog is zinc finger protein ZIC 2.
KEGG ortholog K06235
Symbol: ZIC2

Genes in model organisms:
Homo sapiens (human): ZIC2
Mus musculus (house mouse): Zic2
Rattus norvegicus (rat): Zic2
Danio rerio (zebrafish): zic2b, zic2a

References:
Houston DW and Wylie C. Maternal Xenopus Zic2 negatively regulates Nodal-related gene expression during anteroposterior patterning. Development 132:4845-55 (2005) doi:10.1242/dev.02066
Knight RD and Shimeld SM. Identification of conserved C2H2 zinc-finger gene families in the Bilateria. Genome Biol 2:RESEARCH0016 (2001) doi:10.1186/gb-2001-2-5-research0016
